enabled by QCR8 Scer
GO-CAM causal activity model. Organism: Saccharomyces cerevisiae S288C.

Activities:
1. quinol-cytochrome-c reductase activity, enabled by QCR8 [mutant phenotype: PMID 8786239]

Gene products: QCR8